CARS1
Type: protein
Organism: Homo sapiens
Identifier: P49589
Protein name: Cysteine--tRNA ligase, cytoplasmic

Curated causal relations that act on it:
1. ATF4 (Cyclic AMP-dependent transcription factor ATF-4) increases the expression of CARS1 by transcriptional regulation.
  Evidence (PMID 33384352; Homo sapiens): QRICH1 promotes the expression of translation-related genes. our combined ChIP-seq and RNA-seq analyses identified that QRICH1 and ATF4 were enriched at the promoters of these specific tRNA synthetases, and that ER stress positively regulated their transcription (Fig. 4I). Together, these findings suggest that QRICH1 and ATF4 modulate tRNA metabolic processes to promote secreted protein synthesis during ER stress.